KAT6B
Type: protein
Organism: Homo sapiens
Identifier: Q8WYB5
Protein name: Histone acetyltransferase KAT6B

Targets:
- KAT6B up-regulates RUNX2 by binding; acting in KAT6A/KAT6B. PMID 11965546
- KAT6B is a component of KAT6A/KAT6B (complex). PMID 17694082